4-(heptyloxy)phenol
Homo sapiens, Comparative Toxicogenomics Database, MeSH C527833

4-(heptyloxy)phenol binds to protein:
- SHBG (PMID 25349334)
